Activation, Dendritic Cells leads to Activation/Proliferation, T-cells
Key event relationship 379, AOP-Wiki
Upstream event: Activation, Dendritic Cells
Downstream event: Activation/Proliferation, T-cells

Part of:
- Covalent Binding, Protein, leading to Increase, Allergic Respiratory Hypersensitivity Response (AOP 39)
- Covalent Protein binding leading to Skin Sensitisation (AOP 40)

Description:
Under the influence of fibroblast- blood endothelial- and lymph endothelial-chemokines (e.g. CCL19, CCL21) and epidermal cytokines (e.g. interleukin (IL), IL-1 α, IL-1β, IL-18, tumour necrosis factor alpha (TNF-α)) maturing dendritic cells migrate from the epidermis to the dermis of the skin and then to the proximal lymph nodes, where they can present the hapten-protein complex to T-cells via a major histocompatibility complex molecule ([1];[2]). T-cells are typically affected by protein-hapten complexes presented by dendritic cells on MHC molecules. Molecular understanding of this process has improved in recent years ([3]). Briefly, MHC molecules are membrane proteins which present the small peptide antigens placed in a “groove” of the MHC molecule during its intracellular synthesis and transport to the cell surface. In the context of the MHC molecular on the cell surface, the small peptide antigen is recognized via the T-cell receptors as self or non-self (e.g. foreign). If this peptide is a foreign peptide, such as part of a protein-hapten complex, the T-cell will be activated to form a memory T-cell, which subsequently proliferates ([4]). These observations are consistent with the immunological mechanism presented with this AOP, where it is assumed that for an adverse outcome to commence, a certain number of dendritic cells is required to be activated and to migrate to the nearest lymph node in order to instigate the further cascade of biological events (see[5]).
This KER description is based only on the OECD document 2012 and needs updating.

Biological plausibility:
It is well accepted and experimentally proved that in the local lymph node, mature dendritic cells present the hapten-protein complex to T-cells via a major histocompatibility complex molecule (MHC)[2];[1]. T-cells are typically affected by protein-hapten complexes presented by dendritic cells on MHC molecules. The T-cell will be then activated to form a memory T-cell, which subsequently proliferates[4].

Empirical evidence:
A recent study showed in mice model that dendritic cells coordinate the interactions that are necessary to initiate polyclonal regulatory T cells proliferation[6].

Known modulating factors:
Modulating Factor (MF) | MF Specification | Effect(s) on the KER | Reference(s)
| | |
Taylor et al. (2020) found single nucleotide polymorphisms (SNPs) associated with differences in biomarker levels following occupational exposure to 1,6-hexamethylene diisocyanate isocyanurate and 1,6-hexamethylene diisocyanate implicate the TGF-beta pathway regulating endothelial migration and proliferation as well as genes regulating chemokine-induced lymphocyte migration.

References:
- ↑ 1.0 1.1 Antonopoulos C, Cumberbatch M, Mee JB, Dearman RJ, Wei XQ, Liew FY, Kimber I, Groves RW. 2008. IL-18 is a key proximal mediator of contact hypersensitivity and allergen induced Langerhans cell migration in murine epidermis. J. Leukoc. Biol. 83: 361-367.
- ↑ 2.0 2.1 Ouwehand K, Santegoets SJAM, Bruynzeel DP, Scheper RJ, de Gruijl TD, Gibbs S. 2008. CXCL12 is essential for migration of activated Langerhans cells for epidermis to dermis. Eur. J. Immunol. 38: 3050-3059.
- ↑ Martin SF, Esser PR, Schmucker S, Dietz L, Naisbitt DJ, Park BK, Vocanson M, Nicolas JF, Keller M, Pichler WJ, Peiser M, Luch A, Wanner R, Maggi E, Cavani A, Rustemeyer T, Richter A, Thierse HJ, Sallusto F. 2010. T-cell recognition of chemical, protein allergens and drugs; toward the development of in vitro assays. Cell. Mol. Life Sci. 67: 4171-4184.
- ↑ 4.0 4.1 Vocanson M, Hennino A, Rozieres A, Poyet G, Nicolas JF 2009. Effector and regulatory mechanisms in allergic contact dermatitis. Allergy 64: 1699-1714.
- ↑ Api AM, Basketter DA, Cadby PA, Cano MF, Ellis G, Gerberick GF, Griem P, McNamee PM, Ryan CA and Safford B. 2008. Dermal sensitisation quantitative risk assessment (QRA) for fragrance ingredients. Reg. Toxicol. Pharmcol. 52: 3-23.
- ↑ Zou T, Caton AJ, Koretzky GA, Kambayashi T. 2010. Dendritic cells induce regulatory T cell proliferation through antigen-dependent and –independent interactions. J. Immunol. 185:2790-2799.
TAYLOR, L. W., FRENCH, J. E., ROBBINS, Z. G., BOYER, J. C. & NYLANDER-FRENCH, L. A. 2020. Influence of Genetic Variance on Biomarker Levels After Occupational Exposure to 1,6-Hexamethylene Diisocyanate Monomer and 1,6-Hexamethylene Diisocyanate Isocyanurate. Front Genet, 11, 836.